Possible Homo sapiens genes, matched automatically to the figure's text: CENPM, NOS3, ENO4, SGCB, GUCY1A2, GUCY1A1, GUCY1B1, GUCY1B2, MTG1

Caption: Panel A. Nitric oxide (NO) is produced from L-arginine in endothelial cells lining the pulmonary artery by the enzyme endothelial nitric oxide synthase (eNOS). NO is a gaseous radical that diffuses into arterial smooth muscle cells, where it binds the reduced (Fe2+) heme-containing prosthetic group of the dimeric enzyme soluble guanylate cyclase (sGC). Upon binding, NO induces the cleavage of a key heme-histidine bond that connects the heme group and His105 residue of sGC’s β-subunit. NO-induced disruption of this bond functions as a molecular switch activating sGC. Active sGC catalyzes the rapid conversion of guanosine triphosphate (GTP) to cyclic guanosine monophosphate (cGMP), a diffusible second messenger that mediates many beneficial physiological effects, notably pulmonary artery vasodilatation.Panel B. NO bioavailability is diminished in pulmonary arterial hypertension (PAH). This loss of NO may be complete or partial and occurs for many reasons, including diminished expression or function of eNOS and increased destruction of NO. In addition, sGC itself may be dysfunctional in diseases such as PAH. Peroxynitrite (ONOO−), the product of NO and superoxide anion, and other reactive oxygen species can oxidize and inhibit sGC. Oxidized sGC is relatively NO-insensitive and can become completely insensitive to NO if it loses its heme moiety. Pharmacological agents called NO stimulators bind a postulated stimulator-binding site present in sGC, thereby enhancing the sensitivity of sGC to NO. They can also stimulate sGC in an NO-independent manner. However, these agents do require the presence of a heme moiety. Riociguat (Adempas®) is an NO stimulator that is approved for treatment of WHO Group 1 and Group 4 pulmonary hypertension. A related class of drugs called sGC activators act as substitutes for the entire heme-NO complex, and can activate sGC even when it is oxidized and/or the heme group is lost. There are currently no clinically approved sGC activators. Both sGC stimulators and activators increase the conversion of guanosine triphosphate (GTP) to cyclic guanosine monophosphate (cGMP).
Paper: Soluble Guanylate Cyclase: A new therapeutic target for pulmonary arterial hypertension and chronic thromboembolic pulmonary hypertension. Asish Das Gupta, et al. Clin Pharmacol Ther. ;97(1):88-102. PMC4325399, F3a
Pathway figure: Soluble Guanylate Cyclase: A new therapeutic target for pulmonary arterial hypertension and chronic thromboembolic pulmonary hypertension
